GPC1 (glypican 1)
Signalling relations curated in SPIKE. Organism: Homo sapiens.

Member of: Glypicans (family)
Interacts with: SLIT1 (IP) [PMID 16713569]; CRIPTO (IP) [PMID 19013461]